# Aspirin DL-lysine (JAN)
KEGG drug D07580
Also called: Aspirin lysine salt; Aspegic (TN)

Properties
- Formula: C9H7O4. C6H15N2O2
- Exact mass: 326.1478
- Mol weight: 326.34

Efficacy
- Analgesic, Anti-inflammatory, Antipyretic, COX inhibitor

Targets
- PTGS1 (COX1)
- PTGS2 (COX2)

Pathways of the targets
- Arachidonic acid metabolism (hsa00590)

Class
- Blood modifier agent
- DG01950  Antithrombotic agent
- DG01712  Antiplatelet agent
- Anti-inflammatory
- DG01504  Nonsteroidal anti-inflammatory drug (NSAID)
- DG01909  Anti-inflammatory drug, salicylic acid derivatives

Classification
- Anatomical Therapeutic Chemical (ATC) classification > A ALIMENTARY TRACT AND METABOLISM > A01 STOMATOLOGICAL PREPARATIONS > A01A STOMATOLOGICAL PREPARATIONS > A01AD Other agents for local oral treatment > A01AD05 Acetylsalicylic acid
- Anatomical Therapeutic Chemical (ATC) classification > B BLOOD AND BLOOD FORMING ORGANS > B01 ANTITHROMBOTIC AGENTS > B01A ANTITHROMBOTIC AGENTS > B01AC Platelet aggregation inhibitors excl. heparin > B01AC06 Acetylsalicylic acid
- Anatomical Therapeutic Chemical (ATC) classification > N NERVOUS SYSTEM > N02 ANALGESICS > N02B OTHER ANALGESICS AND ANTIPYRETICS > N02BA Salicylic acid and derivatives > N02BA01 Acetylsalicylic acid
- Drug groups > Blood modifier agent > DG01950  Antithrombotic agent > DG01712  Antiplatelet agent > DG00015  Acetylsalicylic acid
- Drug groups > Anti-inflammatory > DG01504  Nonsteroidal anti-inflammatory drug (NSAID) > DG01909  Anti-inflammatory drug, salicylic acid derivatives > DG00015  Acetylsalicylic acid
- Target-based classification of drugs > Enzymes > Oxidoreductases (EC1) > Prostaglandin synthase > PTGS1 (COX1)
- Target-based classification of drugs > Enzymes > Oxidoreductases (EC1) > Prostaglandin synthase > PTGS2 (COX2)

Comment
- Salicylic acid derivative
- Nonsteroidal anti-inflammatory drug (NSAID)
- ATC code: A01AD05 B01AC06 N02BA01
- Chemical structure group: DG00015
- Product (DG00015): D00109<JP>

Cross-references
- CAS: 62952-06-1
- PubChem: 51091895
- LigandBox: D07580
- NIKKAJI: J327.475F
